carnitine O-palmitoyltransferase
Rhea reaction RHEA:12661

Enzyme classification: EC 2.3.1.21, carnitine O-palmitoyltransferase
Equation: (R)-carnitine + hexadecanoyl-CoA = O-hexadecanoyl-(R)-carnitine + CoA
Left side:
- (R)-carnitine: CHEBI:16347; formula C7H15NO3, charge 0; SMILES C[N+](C)(C)C[C@H](O)CC(=O)[O-]
- hexadecanoyl-CoA [palmitoyl-CoA(4−)]: CHEBI:57379; formula C37H62N7O17P3S, charge -4; SMILES CCCCCCCCCCCCCCCC(=O)SCCNC(=O)CCNC(=O)[C@H](O)C(C)(C)COP(=O)([O-])OP(=O)([O-])OC[C@H]1O[C@@H](n2cnc3c(N)ncnc32)[C@H](O)[C@@H]1OP(=O)([O-])[O-]
Right side:
- O-hexadecanoyl-(R)-carnitine [O-palmitoyl-L-carnitine]: CHEBI:17490; formula C23H45NO4, charge 0; SMILES CCCCCCCCCCCCCCCC(=O)O[C@H](CC(=O)[O-])C[N+](C)(C)C
- CoA [coenzyme A(4−)]: CHEBI:57287; formula C21H32N7O16P3S, charge -4; SMILES CC(C)(COP(=O)([O-])OP(=O)([O-])OC[C@H]1O[C@@H](n2cnc3c(N)ncnc32)[C@H](O)[C@@H]1OP(=O)([O-])[O-])[C@@H](O)C(=O)NCCC(=O)NCCS
Reaction SMILES (left to right): C[N+](C)(C)C[C@H](O)CC(=O)[O-].CCCCCCCCCCCCCCCC(=O)SCCNC(=O)CCNC(=O)[C@H](O)C(C)(C)COP(=O)([O-])OP(=O)([O-])OC[C@H]1O[C@@H](N2C=NC3=C2N=CN=C3N)[C@H](O)[C@@H]1OP(=O)([O-])[O-]>>CCCCCCCCCCCCCCCC(=O)O[C@H](CC(=O)[O-])C[N+](C)(C)C.CC(C)(COP(=O)([O-])OP(=O)([O-])OC[C@H]1O[C@@H](N2C=NC3=C2N=CN=C3N)[C@H](O)[C@@H]1OP(=O)([O-])[O-])[C@@H](O)C(=O)NCCC(=O)NCCS
Status: approved, chemically balanced.
Gene Ontology function: GO:0004095 carnitine O-palmitoyltransferase activity
Cross-references: Reactome R-HSA-200406.9; Reactome R-HSA-9911362.1; MetaCyc CARNITINE-O-PALMITOYLTRANSFERASE-RXN; KEGG R01923

Enzymes curated in Swiss-Prot (17 proteins, 10 organisms):
- Homo sapiens (Human): CPT2, Carnitine O-palmitoyltransferase 2, mitochondrial (P23786; physiological direction right-to-left; experimental; PMID:20538056, PMID:24780397); CPT1A, Carnitine O-palmitoyltransferase 1, liver isoform (P50416; physiological direction left-to-right; experimental; PMID:11350182, PMID:14517221, PMID:16651524, PMID:9691089); CPT1B, Carnitine O-palmitoyltransferase 1, muscle isoform (Q92523; physiological direction left-to-right; experimental; PMID:9344464)
- Mus musculus (Mouse): Cpt2, Carnitine O-palmitoyltransferase 2, mitochondrial (P52825; physiological direction right-to-left; by similarity); Cpt1a, Carnitine O-palmitoyltransferase 1, liver isoform (P97742; physiological direction left-to-right; experimental; PMID:16169268, PMID:17030509); Cpt1b, Carnitine O-palmitoyltransferase 1, muscle isoform (Q924X2; physiological direction left-to-right; by similarity)
- Rattus norvegicus (Rat): Cpt2, Carnitine O-palmitoyltransferase 2, mitochondrial (P18886; physiological direction right-to-left; by similarity); Cpt1a, Carnitine O-palmitoyltransferase 1, liver isoform (P32198; physiological direction left-to-right; experimental; PMID:16908527, PMID:18349115, PMID:21990363, PMID:24222496); Cpt1b, Carnitine O-palmitoyltransferase 1, muscle isoform (Q63704; physiological direction left-to-right; experimental; PMID:24222496, PMID:8636126)
- Bos taurus (Bovine): CPT2, Carnitine O-palmitoyltransferase 2, mitochondrial (Q2KJB7; physiological direction right-to-left; by similarity); CPT1B, Carnitine O-palmitoyltransferase 1, muscle isoform (Q58DK1; physiological direction left-to-right; by similarity)
- Danio rerio (Zebrafish) (Brachydanio rerio): cpt2, Carnitine O-palmitoyltransferase 2, mitochondrial (Q5U3U3; physiological direction right-to-left; by similarity)
- Equus caballus (Horse): CPT1A, Carnitine O-palmitoyltransferase 1, liver isoform (Q68Y62; physiological direction left-to-right; by similarity)
- Macaca fascicularis (Crab-eating macaque) (Cynomolgus monkey): CPT2, Carnitine O-palmitoyltransferase 2, mitochondrial (Q60HG9; physiological direction right-to-left; by similarity)
- Sus scrofa (Pig): CPT1B, Carnitine O-palmitoyltransferase 1, muscle isoform (Q8HY46; physiological direction left-to-right; by similarity)
- Xenopus laevis (African clawed frog): cpt2, Carnitine O-palmitoyltransferase 2, mitochondrial (Q7ZXE1; physiological direction right-to-left; by similarity)
- Xenopus tropicalis (Western clawed frog) (Silurana tropicalis): cpt2, Carnitine O-palmitoyltransferase 2, mitochondrial (Q6P4X5; physiological direction right-to-left; by similarity)

Literature: PMID:24780397, PMID:16908527, PMID:9344464, PMID:20538056, PMID:16781677, PMID:16615913, PMID:19430727, PMID:11350182, PMID:36917141, PMID:9691089
